HDAC11-DICER1 complex
Homo sapiens, CORUM

HDAC11 is involved in mRNA splicing and functionally associates with the SMN complex. Downregulation of HDAC11 in T cells causes a functional U12-type splicing defect, resulting in mis-splicing of the ATXN10 gene. HDAC11 was also found to interact with the endoribonuclease enzyme Dicer1, which directly interacts with the nucleoporin NUP153 (PMID: 23752268).

Functions: histone deacetylase binding; regulation of endoribonuclease activity
Drugs: The CEM T cell line was used due to its relevance as a model in immune response, viral infection, and cancers, such as T- and B-cell malignancies, for which the HDAC inhibitor drugs vorinostat and romidepsin are currently being employed for treatment (PMID: 23752268).
Cell line: human CEM T cells, HeLa cells
Purification: western blot; Identification by mass spectrometry; flag tag
Reference: PMID 23752268

Subunits (2):
- HDAC11 (histone deacetylase 11): Histone deacetylase 11
- DICER1 (dicer 1, ribonuclease III): Endoribonuclease Dicer
